# galactosylgalactosylglucosylceramide beta-D-acetylgalactosaminyltransferase
KEGG ortholog K00719
Symbol: B3GALNT1, B3GALT3
EC: 2.4.1.79

Reactions catalysed:
UDP-N-acetyl-D-galactosamine + Globotriaosylceramide <=> UDP + Globoside (R05962)
UDP-N-acetyl-D-galactosamine + iGb3-Cer <=> UDP + iGb4-Cer (R11321)
UDP-N-acetyl-D-galactosamine + Paragloboside <=> UDP + PX2 (R11378)
UDP-N-acetyl-D-galactosamine + IV4-alpha-Gal-Gb4Cer <=> UDP + NORint (R11379)

Pathways:
Glycosphingolipid biosynthesis - lacto and neolacto series (map00601)
Glycosphingolipid biosynthesis - globo and isoglobo series (map00603)
Metabolic pathways (map01100)

Modules:
Glycosphingolipid biosynthesis, globo-series, LacCer => Gb4Cer (M00068)

Functional classification:
KEGG Orthology (KO) > Brite Hierarchies > Protein families: metabolism > Glycosyltransferases
Enzymes > 2. Transferases > 2.4  Glycosyltransferases > 2.4.1  Hexosyltransferases > 2.4.1.79  globotriaosylceramide 3-beta-N-acetylgalactosaminyltransferase
Glycosyltransferases > Glycan extension > GLOB blood group
Glycosyltransferase reactions [br08203.html] > N-Acetylgalactosaminyltransferase reactions

Genes in model organisms:
Homo sapiens (human): B3GALNT1
Mus musculus (house mouse): B3galnt1
Rattus norvegicus (rat): B3galnt1

Cross-references:
GO: 0047273
CAZy: GT31

References:
Okajima T et al. Expression cloning of human globoside synthase cDNAs. Identification of beta 3Gal-T3 as UDP-N-acetylgalactosamine:globotriaosylceramide beta 1,3-N-acetylgalactosaminyltransferase. J Biol Chem 275:40498-503 (2000) doi:10.1074/jbc.M006902200
